Level of organisation: Cellular
Component: process chromosome breakage (GO:0031052), object chromosome (GO:0005694), action increased
Upstream events: Deposition of Energy; Increase, DNA strand breaks; Inadequate DNA repair; Bulky DNA adducts, increase
Downstream events: Increase, lung cancer; Increase, Cell Proliferation
Taxa (evidence): human (high), rat (high), mouse (high)
Life stages: All life stages (high)
Sex: Unspecific (high)

Name: Increase, Chromosomal aberrations
Key event 1636, AOP-Wiki

Part of:
- Deposition of energy leading to lung cancer (AOP 272, as key event)
- Oxidative DNA damage leading to chromosomal aberrations and mutations (AOP 296, as adverse outcome)
- Deposition of energy leading to occurrence of cataracts (AOP 478, as key event)
- Bulky DNA adducts leading to chromosomal aberrations and mutations (AOP 644, as adverse outcome)

How it works:
Structural chromosomal aberrations describe the damage to chromosomes that results from breaks along the DNA and may lead to deletion, addition, or rearrangement of sections in the chromosome. Chromosomal aberrations can be divided in two major categories: chromatid-type or chromosome-type depending on whether one or both chromatids are involved, respectively. They can be further classified as rejoined or non-rejoined aberrations. Rejoined aberrations include translocations, insertions, dicentrics and rings, while unrejoined aberrations include acentric fragments and breaks (Savage, 1976). Some of these aberrations are stable (i.e., reciprocal translocations) and can persist for many years (Tucker and Preston, 1996). Others are unstable (i.e., dicentrics, acentric fragments) and decline at each cell division because of clonogenic inactivation (Boei et al., 1996). These events may be detectable after cell division and such damage to DNA is irreversible. Chromosomal aberrations are associated with clonogenic inactivation and carcinogenicity (Mitelman, 1982).
Chromosomal aberrations (CA) refer to a missing, extra or irregular portion of chromosomal DNA. These DNA changes in the chromosome structure may be produced by different double strand break (DSB) repair mechanisms (Obe et al., 2002).
There are 4 main types of CAs: deletions, duplications, translocations, and inversions. Deletions happen when a portion of the genetic material from a chromosome is lost. Terminal deletions occur when an end piece of the chromosome is cleaved. Interstitial deletions arise when a chromosome breaks in two separate locations and rejoins incorrectly, with the center piece being omitted. Duplications transpire when there is any addition or rearrangement of excess genetic material; types of duplications include transpositions, tandem duplications, reverse duplications, and displaced duplications (Griffiths et al., 2000). Translocations result from a section of one chromosome being transferred to a non-homologous chromosome (Bunting and Nussenzweig, 2013). When there is an exchange of segments on two non-homologous chromosomes, it is called a reciprocal translocation. Inversions occur in a single chromosome and involve both of the ends breaking and being ligated on the opposite ends, effectively inverting the DNA sequence.
A fifth type of CA that can occur in the genome is the copy number variant (CNV). CNVs, which may comprise greater than 10% of the human genome (Shlien et al., 2009; Zhang et al., 2016; Hastings et al., 2009), are deletions or duplications that can vary in size from 50 base pairs (Arlt et al., 2012; Arlt et al., 2014; Liu et al., 2013) up into the megabase pair range (Arlt et al., 2012; Wilson et al., 2015; Arlt et al., 2014; Zhang et al., 2016). CNV regions are especially enriched in large genes and large active transcription units (Wilson et al., 2015), and are of particular concern when they cause deletions in tumour suppressor genes or duplications in oncogenes (Liu et al., 2013; Curtis et al., 2012). There are two types of CNVs: recurrent and non-recurrent. Recurrent CNVs are thought to be produced through a recombination process during meiosis known as non-allelic homologous recombination (NAHR) (Arlt et al., 2012; Hastings et al., 2009). These recurrent CNVs, also called germline CNVs, could be inherited and are thus common across different individuals (Shlien et al., 2009; Liu et al., 2013). Non-recurrent CNVs are believed to be produced in mitotic cells during the process of replication. Although the mechanism is not well studied, it has been suggested that stress during replication, in particular stalling replication forks, prompt microhomology-mediated mechanisms to overcome the replication stall, which often results in duplications or deletions. Two models that have been proposed to explain this mechanism include the Fork Stalling and Template Switching (FoSTeS) model, and the Microhomology-Mediated Break-Induced Replication (MMBIR) model (Arlt et al., 2012; Wilson et al., 2015; Lee et al., 2007; Hastings et al., 2009).
CAs can be classified according to whether the chromosome or chromatid is affected by the aberration. Chromosome-type aberrations (CSAs) include chromosome-type breaks, ring chromosomes, marker chromosomes, and dicentric chromosomes; chromatid-type aberrations (CTAs) refer to chromatid breaks and chromatid exchanges (Bonassi et al., 2008; Hagmar et al., 2004). When cells are blocked at the cytokinesis step, When cells are blocked at the cytokinesis step, micronuclei (MN; small nucleus-like structures that contain a chromosome or a piece of a chromosome that was lost during mitosis) can appear in the cytoplasm of binucleated cells. These micronuclei are an indication of CAs and are often related to dicentric chromosomes. Dicentric chromosomes can also cause nucleoplasmic bridges (NPBs; physical connections that exist between the two nuclei) (El-Zein et al., 2014). Other CAs can be assessed by examining the DNA sequence, as is the case when detecting copy number variants (CNVs) (Liu et al., 2013).
OECD defines clastogens as ‘any substance that causes structural chromosomal aberrations in populations of cells or organisms’.

How it is measured or detected:
CAs can be detected before and after cell division. Widely used assays are described in the table below, however there may be other comparable methods that are not listed.
Assay | References | Description | OECD-approved assay
Premature Chromosome Condensation (PCC) | Prasanna et al., 2000; Okayasu et al., 2019 | Cells are exposed to mitosis-promoting factors (MPF) following cell fusion, causing the chromosomes to condense prematurely. In another approach, cells are exposed to protein phosphatase inhibitors, such as type 1 and 2A protein phosphatases, also causing premature chromosome condensation. | N/A
Chromosomal G-banding | Schwatz, 1990 | Use of Giesma dye to stain chromosomal bands, abnormalities determined by the presence of altered morphology | N/A
Fluorescent In Situ Hybridization (FISH) | Beaton et al., 2013; Pathak et al., 2017 | Fluorescent assay of metaphase chromosomes that can detect CAs through chromosome painting and microscopic analysis | N/A
Micronuclei (MN) Assay via Microscopy in vitro | OECD, 2016a | Micronuclei are scored in vitro using microscopy | Yes (No. 487)
Cytokinesis Block Micronucleus (CBMN) Assay with Microscopy in vitro | Fenech, 2000; OECD, 2016a | Cells are cultured with cytokinesis blocking agent, fixed to slides, and undergo MN quantification using microscopy. | Yes (No.487)
Micronucleus (MN) Assay by Microscopy in vivo | OECD, 2016b | Cells are fixed on slides and MN are scored using microscopy. Red blood cells can also be scored for MN using flow cytometry (see below) | Yes (No. 474)
CBMN with Imaging Flow Cytometry | Rodrigues et al., 2015 | Cells are cultured with cytokinesis blocking agent, fixed in solution, and imaged with flow cytometry to quantify MN | N/A
Flow cytometry detection of MN | Dertinger et al., 2004; Bryce et al., 2007; OECD 2016a, 2016b | In vivo and in vitro flow cytometry-based, automated micronuclei measurements are also done without cytokinesis block. MN analysis in vivo is performed in peripheral blood cells to detect MN in erythrocytes and reticulocytes. | Yes (No.487; No. 474)
High-throughput biomarker assays (indirect measures to confirm clastogenicity) | Bryce et al. 2014, 2016, 2018 Khoury et al., 2013, Khoury et al., 2016) Hendriks et al., 2012, 2016; Wink et al., 2014 | Multiplexed biomarkers can be measured by flow cytometry are used to discern clastogenic and aneugenic mechanisms for MN induction. Flow cytometry-based quantification of γH2AX foci and p53 protein expression (Bryce et al., 2016). Prediscreen Assay– In-Cell Western -based quantification of γH2AX Green fluorescent protein reporter assay to detect the activation of stress signaling pathways, including DNA damage signaling including a reporter porter that is associated with DNA double strand breaks. | N/A
Dicentric Chromosome Assay (DCA) | Abe et al., 2018 | Cells are fixed on microscope slides, chromosomes are stained, and the number of dicentric chromosomes are quantified | N/A
High content imaging | Shahane et al., 2016 | DNA can be stained using fluorescent dyes and micronuclei can be scored high-throughput microscopy image analysis. | N/A
Chromosomal aberration test | OECD, 2016c; 2016d; 20l16e | In vitro, the cell cycle is arrested at metaphase after 1.5 cell cycle following 3-6 hour exposure In vivo, the test chemical is administered as a single treatment and bone marrow is collected 18-24 hrs later (TG 475), while testis is collected 24-48 hrs later (TG 483). The cell cycle is arrested with a metaphase-arresting chemical (e.g., colchicine) 2-5 hours before cell collection. Once cells are fixed and stained on microscope slides, chromosomal aberrations are scored | Yes. In vitro (No. 473) In vivo (No. 475 and No. 483)
Array Comparative Genomic Hybridization (aCGH) or SNP Microarray | Adewoye et al., 2015; Wilson et al., 2015; Arlt et al., 2014; Redon et al., 2006; Keren, 2014; Mukherjee, 2017 | CNVs are most commonly detected using global DNA microarray technologies; This method, however, is unable to detect balanced CAs, such as inversions | N/A
Next Generation Sequencing (NGS): Whole Genome Sequencing (WGS) or Whole Exome Sequencing (WES) | Liu, 2013; Shen, 2016; Mukherjee, 2017 | CNVs are detected by fragmenting the genome and using NGS to sequence either the entire genome (WGS), or only the exome (WES); Challenges with this methodology include only being able to detect CNVs in exon-rich areas if using WES, the computational investment required for the storage and analysis of these large datasets, and the lack of computational algorithms available for effectively detecting somatic CNVs | N/A

Taxonomic applicability:
Taxonomic applicability: CAs are possible in nucleated cells of any species (Ferguson-Smith, 2015).
Life stage applicability: This key event is not life stage specific as subjects of all ages have chromosomes that can be improperly structured. However, older individuals have naturally higher baseline levels of CAs (Vick et al., 2017). Individuals born with stable type aberrations will retain them throughout their lifetime (Gardner et al., 2011).
Sex applicability: This key event is not sex specific, with both sexes experiencing CAs at comparable rates (Kašuba et al., 1995).
Evidence for perturbation by a stressor: Many studies have provided evidence to support increased CAs occurring as a result of exposure to ionizing radiation (Franken et al., 2012; Cornforth et al., 2002; Loucas et al., 2013).

References:
Abe, Y et al. (2018), “Dose-response curves for analyzing of dicentric chromosomes and chromosome translocations following doses of 1000 mGy or less, based on irradiated peripheral blood samples from five healthy individuals”, J Radiat Res. 59(1), 35-42. doi:10.1093/jrr/rrx052
Adewoye, A.B.et al. (2015), “The genome-wide effects of ionizing radiation on mutation induction in the mammalian germline”, Nat. Commun. 6:66-84. doi: 10.1038/ncomms7684.
Arlt MF, Wilson TE, Glover TW. (2012), “Replication stress and mechanisms of CNV formation”, Curr Opin Genet Dev. 22(3):204-10. doi: 10.1016/j.gde.2012.01.009.
Arlt, MF. Et al. (2014), “Copy number variants are produced in response to low-dose ionizing radiation in cultured cells”, Environ Mol Mutagen. 55(2):103-13. doi: 10.1002/em.21840.
Beaton, L. A. et al. (2013), “Investigating chromosome damage using fluorescent in situ hybridization to identify biomarkers of radiosensitivity in prostate cancer patients”, Int J Radiat Biol. 89(12): 1087-1093. doi:10.3109/09553002.2013.825060
Boei, J.J., Vermeulen, S., Natarajan, A.T. (1996), “Detection of chromosomal aberrations by fluorescence in situ hybridization in the first three postirradiation divisions of human lymphocytes”, Mutat Res, 349:127-135. Doi: 10.1016/0027-5107(95)00171-9.
Bonassi, S. (2008),”Chromosomal aberration frequency in lymphocytes predicts the risk of cancer: results from a pooled cohort study of 22 358 subjects in 11 countries”, Carcinogenesis. 29(6):1178-83. doi: 10.1093/carcin/bgn075.
Bryce SM, Bemis JC, Avlasevich SL, Dertinger SD. In vitro micronucleus assay scored by flow cytometry provides a comprehensive evaluation of cytogenetic damage and cytotoxicity. Mutat Res. 2007 Jun 15;630(1-2):78-91. doi: 10.1016/j.mrgentox.2007.03.002. Epub 2007 Mar 19. PMID: 17434794; PMCID: PMC1950716.
Bryce, S. et al. (2014), “Interpreting In VitroMicronucleus Positive Results: Simple Biomarker Matrix Discriminates Clastogens, Aneugens, and Misleading Positive Agents”, Environ Mol Mutagen, 55:542-555. Doi:10.1002/em.21868.
Bryce, S. et al.(2016), “Genotoxic mode of action predictions from a multiplexed flow cytometric assay and a machine learning approach”, Environ Mol Mutagen, 57:171-189. Doi: 10.1002/em.21996.
Bryce SM, Bernacki DT, Smith-Roe SL, Witt KL, Bemis JC, Dertinger SD. Investigating the Generalizability of the MultiFlow ® DNA Damage Assay and Several Companion Machine Learning Models With a Set of 103 Diverse Test Chemicals. Toxicol Sci. 2018 Mar 1;162(1):146-166. doi: 10.1093/toxsci/kfx235. PMID: 29106658; PMCID: PMC6059150.
Bunting, S. F., & Nussenzweig, A. (2013), “End-joining, translocations and cancer”, Nature Reviews Cancer.13 (7): 443-454. doi:10.1038/nrc3537
Cornforth, M.N., S.M. Bailey, and E.H. Goodwin. (2002), “Dose Responses for Chromosome Aberrations Produced in Noncycling Primary Human Fibroblasts by Alpha Particles, and by Gamma Rays Delivered at Sublimating Low Dose Rates”, Radiation Research, Vol.158, Radiation Research Society, Indianapolis, https://doi.org/10.1667/0033-7587(2002)158[0043:DRFCAP]2.0.CO;2.
Curtis, C. et al. (2012), “The genomic and transcriptomic architecture of 2,000 breast tumours reveals novel subgroups”, Nature. 486(7403):346-52. doi: 10.1038/nature10983.
Dertinger, S.D. et al.(2004), “Three-color labeling method for flow cytometric measurement of cytogenetic damage in rodent and human blood”, Environ Mol Mutagen, 44:427-435. Doi: 10.1002/em.20075.
El-Zein, RA. Et al. (2014), “The cytokinesis-blocked micronucleus assay as a strong predictor of lung cancer: extension of a lung cancer risk prediction model”, Cancer Epidemiol Biomarkers Prev. 23(11):2462-70. doi: 10.1158/1055-9965.EPI-14-0462.
Fenech, M. (2000), “The in vitro micronucleus technique”, Mutation Research. 455(1-2), 81-95. Doi: 10.1016/s0027-5107(00)00065-8
Ferguson-Smith, M.A. (2015), “History and evolution of cytogenetics”, Molecular Cytogenetics, Vol.8/19, Biomed Central, London, https://doi.org/10.1186/s13039-015-0125-8.
Franken, N.A.P. et al. (2012), “Relative biological effectiveness of high linear energy transfer alpha-particles for the induction of DNA-double-strand breaks, chromosome aberrations and reproductive cell death in SW-1573 lung tumour cells”, Oncology Reports, Vol.27, Spandidos Publications, Athens, https://doi.org/10.3892/or.2011.1604.
Gardner, R.M., G.R. Sutherland, and L.G. Shaffer. (2011), “Chapter 1: Elements in Medical Cytogenetics” in Chromosome abnormalities and genetic counseling (No. 61), Oxford University Press, USA, pp.7-15.
Griffiths, A. J. F., Miller, J. H., & Suzuki, D. T. (2000), “An Introduction to Genetic Analysis”, 7th edition. New York: W. H. Freeman. Available from: https://www.ncbi.nlm.nih.gov/books/NBK21766/
Hagmar, L. et al. (2004), “Impact of types of lymphocyte chromosomal aberrations on human cancer risk: results from Nordic and Italian cohorts”, Cancer Res. 64(6):2258-63.
Hastings PJ, Ira G & Lupski JR. (2009), “A microhomology-mediated break-induced replication model for the origin of human copy number variation”. PLoS Genet. 2009 Jan;5(1): e1000327. doi: 10.1371/journal.pgen.1000327.
Hendriks, G. et al. (2012), “The ToxTracker assay: novel GFP reporter systems that provide mechanistic insight into the genotoxic properties of chemicals”, Toxicol Sci, 125:285-298. Doi: 10.1093/toxsci/kfr281.
Hendriks, G. et al. (2016), “The Extended ToxTracker Assay Discriminates Between Induction of DNA Damage, Oxidative Stress, and Protein Misfolding”, Toxicol Sci, 150:190-203. Doi: 10.1093/toxsci/kfv323.
Kašuba, V., et al. (1995), “Chromosome aberrations in peripheral blood lymphocytes from control individuals”, Mutation Research Letters, Vol.346/4, Elsevier, Amsterdam, https://doi.org/10.1016/0165-7992(95)90034-9.
Keren, B. (2014),”The advantages of SNP arrays over CGH arrays”, Molecular Cytogenetics.7( 1):I31. Doi: 10.1186/1755-8166-7-S1-I31.
Khoury, L., Zalko, D., Audebert, M. (2016), “Evaluation of four human cell lines with distinct biotransformation properties for genotoxic screening”, Mutagenesis. 31:83-96. Doi: 10.1093/mutage/gev058.
Khoury, L., Zalko, D., Audebert, M. (2013), “Validation of high-throughput genotoxicity assay screening using cH2AX in-cell Western assay on HepG2 cells”, Environ Mol Mutagen, 54:737-746. Doi: 10.1002/em.21817.
Lee JA, Carvalho CM, Lupski JR. (2007). “Replication mechanism for generating nonrecurrent rearrangements associated with genomic disorders”, Cell. 131(7):1235-47. Doi: 10.1016/j.cell.2007.11.037.
Liu B. et al. (2013). “Computational methods for detecting copy number variations in cancer genome using next generation sequencing: principles and challenges”, Oncotarget. 4(11):1868-81. Doi: 10.18632/oncotarget.1537.
Loucas, B.D., et al. (2013), “Chromosome Damage in Human Cells by Gamma Rays, Alpha Particles and Heavy Ions: Track Interactions in Basic Dose-Response Relationships”, Radiation Research, Vol.179/1, Radiation Research Society, Indianapolis, https://doi.org/10.1667/RR3089.1.
Mitelman, F. (1982), “Application of cytogenetic methods to analysis of etiologic factors in carcinogenesis”, IARC Sci Publ, 39:481-496.
Mukherjee. S. et al. (2017), “Addition of chromosomal microarray and next generation sequencing to FISH and classical cytogenetics enhances genomic profiling of myeloid malignancies, Cancer Genet. 216-217:128-141. doi: 10.1016/j.cancergen.2017.07.010.
Obe, G. et al. (2002), “Chromosomal Aberrations: formation, Identification, and Distribution”, Mutation Research/Fundamental and Molecular Mechanisms of Mutagenesis. 504(1-2), 17-36. Doi: 10.1016/s0027-5107(02)00076-3.
Savage, J.R. (1976), “Classification and relationships of induced chromosomal structual changes”, J Med Genet, 13:103-122. Doi: 10.1136/jmg.13.2.103.
Shahane SA, Nishihara K, Xia M. High-Throughput and High-Content Micronucleus Assay in CHO-K1 Cells. Methods Mol Biol. 2016;1473:77-85. doi: 10.1007/978-1-4939-6346-1_9. PMID: 27518626.
OECD (2016a), Test No. 487: In Vitro Mammalian Cell Micronucleus Test, OECD Guidelines for the Testing of Chemicals, Section 4, OECD Publishing, Paris, https://doi.org/10.1787/9789264264861-en.
OECD (2016a), Test No. 487: In Vitro Mammalian Cell Micronucleus Test, OECD Guidelines for the Testing of Chemicals, Section 4, OECD Publishing, Paris, https://doi.org/10.1787/9789264264861-en.
OECD. (2016b), “Test No. 474: Mammalian Erythrocyte Micronucleus Test. OECD Guideline for the Testing of Chemicals, Section 4.”Paris: OECD Publishing.
OECD. (2016c), “In Vitro Mammalian Chromosomal Aberration Test 473.”
OECD. (2016d). Test No. 475: Mammalian Bone Marrow Chromosomal Aberration Test. OECD Guideline for the Testing of Chemicals, Section 4. Paris: OECD Publishing.
OECD. (2016e). Test No. 483: Mammalian Spermatogonial Chromosomal Aberration Test. Paris: OECD Publishing.
Okayasu, R. and C. Liu. (2019), “G1 premature chromosome condensation (PCC) assay”, Methods in molecular biology, Humana Press, Totowa, https://doi.org/10.1007/978-1-4939-9432-8_4.
Pathak, R., Koturbash, I., & Hauer-Jensen, M. (2017), “Detection of Inter-chromosomal Stable Aberrations by Multiple Fluorescence In Situ Hybridization (mFISH) and Spectral Karyotyping (SKY) in Irradiated Mice”, J Vis Exp(119). doi:10.3791/55162.
Prasanna, P. G. S., N. D. Escalada and W. F. Blakely (2000), “Induction of premature chromosome condensation by a phosphatase inhibitor and a protein kinase in unstimulated human peripheral blood lymphocytes: a simple and rapid technique to study chromosome aberrations using specific whole-chromosome DNA hybridization probes for biological dosimetry”, Mutation Research, Vol. 466/2, Elsevier B.V., Amsterdam, https://doi/org/10.1016/S1383-5718(00)00011-5
Redon, R. et al. (2006), “Global variation in copy number in the human genome”, Nature. 444(7118):444-54. 10.1038/nature05329.
Rodrigues, M. A., Beaton-Green, L. A., & Wilkins, R. C. (2016), “Validation of the Cytokinesis-block Micronucleus Assay Using Imaging Flow Cytometry for High Throughput Radiation Biodosimetry”, Health Phys. 110(1): 29-36. doi:10.1097/HP.0000000000000371
Schwartz, G. G. (1990), “Chromosome aberrations. Biological Markers in Epidemiology (BS Hulka, TC Wlwosky, and JD Griffith, Eds.)”, Oxford University Press, Oxford, pp.147-172.
Shahane S, Nishihara K, Xia M. (2016), “High-Throughput and High-Content Micronucleus Assay in CHO-K1 Cells”, In: Zhu H, Xia M, editors. High-Throughput Screening Assays in Toxicology. New York, NY: Humana Press. p 77-85.
Shen.TW, (2016),”Concurrent detection of targeted copy number variants and mutations using a myeloid malignancy next generation sequencing panel allows comprehensive genetic analysis using a single testing strategy”, Br J Haematol. 173(1):49-58. doi: 10.1111/bjh.13921.
Shlien A, Malkin D. (2009), “Copy number variations and cancer”, Genome Med. 1(6):62. doi: 10.1186/gm62.
Tucker, J.D., Preston, R.J. (1996), “Chromosome aberrations, micronuclei, aneuploidy, sister chromatid exchanges, and cancer risk assessment”, Mutat Res, 365:147-159.
Vick, E. et al. (2017), Age-related chromosomal aberrations in patients with diffuse large B-cell lymphoma, American Society of Hematology, https://doi.org/10.1182/blood.V130.Suppl_1.1571.1571
Wilson, TE. et al. (2015), “Large transcription units unify copy number variants and common fragile sites arising under replication stress”, Genome Res. 25(2):189-200. doi: 10.1101/gr.177121.114.
Wink, S. et al. (2014), “Quantitative high content imaging of cellular adaptive stress response pathways in toxicity for chemical safety assessment”, Chem Res Toxicol, 27:338-355.
Zhang N, Wang M, Zhang P, Huang T. 2016. Classification of cancers based on copy number variation landscapes. Biochim Biophys Acta. 1860(11 Pt B):2750-5. doi: 10.1016/j.bbagen.2016.06.003.